Enzyme class EC 3.1.11.-: Hydrolases > Acting on ester bonds > Exodeoxyribonucleases producing 5'-phosphomonoesters

Members:

- EC 3.1.11.1: exodeoxyribonuclease I. Exonucleolytic cleavage in the 3'- to 5'-direction to yield nucleoside 5'-phosphates
- EC 3.1.11.2: exodeoxyribonuclease III. Exonucleolytic cleavage in the 3'- to 5'-direction to yield nucleoside 5'-phosphates
- EC 3.1.11.3: exodeoxyribonuclease (lambda-induced). Exonucleolytic cleavage in the 5'- to 3'-direction to yield nucleoside 5'-phosphates
- EC 3.1.11.4: exodeoxyribonuclease (phage SP3-induced). Exonucleolytic cleavage in the 5'- to 3'-direction to yield nucleoside 5'-phosphates
- EC 3.1.11.5: exodeoxyribonuclease V. Exonucleolytic cleavage (in the presence of ATP) in either 5'- to 3'- or 3'- to 5'-direction to yield 5'-phosphooligonucleotides
- EC 3.1.11.6: exodeoxyribonuclease VII. Exonucleolytic cleavage in either 5'- to 3'- or 3'- to 5'-direction to yield nucleoside 5'-phosphates
- EC 3.1.11.7: Transferred entry: 3.6.1.71 (adenosine-5'-diphospho-5'-[DNA] diphosphatase)
- EC 3.1.11.8: Transferred entry: 3.6.1.70 (guanosine-5'-diphospho-5'-[DNA] diphosphatase)
